Reaction: D-Serine <-> CO2 + Ethanolamine (SABIO-RK)

Arabidopsis thaliana: carboxy-lyases (EC 4.1.1), SDC (Q9MA74). Source: Plants synthesize ethanolamine by direct decarboxylation of serine using a pyridoxal phosphate enzyme (PMID 11461929).
  - D-Serine => Ethanolamine + CO2; cofactor Pyridoxal phosphate